MNXR110789: benzpyrene,NADPH:oxygen oxidoreductase (RH-hydroxylating or -epoxidizing)

Reaction: H(+) (MNXM1) + benzo[a]pyrene (MNXM3216) + O2 (MNXM735438) + NADPH (MNXM738702) = NADP(+) (MNXM5) + Benzo[a]pyrene-4,5-oxide (MNXM7104) + H2O (WATER)
Mass and charge balanced.
EC numbers: 1.14.14.-; 1.14.14.1 (unspecific monooxygenase)

The same reaction in each source database:
- KEGG R07081 (benzpyrene,NADPH:oxygen oxidoreductase (RH-hydroxylating or -epoxidizing)): Benzo[a]pyrene + NADPH + Oxygen + H+ <=> Benzo[a]pyrene-4,5-oxide + NADP+ + H2O
- ModelSEED rxn04884 (Benzpyrene,NADPH:oxygen oxidoreductase (RH-hydroxylating or -epoxidizing); -epoxidizing); Benzpyrene,NADPH:oxygen oxidoreductase (RH-hydroxylating or; R07081): NADPH + O2 + H+ + Benzpyrene = H2O + NADP + Benzo[a]pyrene-4,5-oxide
- VMH HMR_6994: O2 + h + Nicotinamide adenine dinucleotide phosphate - reduced + Benzpyrene => Water + Nicotinamide adenine dinucleotide phosphate + Benzo[a]pyrene-4,5-oxide
